Relations of Homo sapiens LUC7L2 in Comparative Toxicogenomics Database, through Pathway Commons
This database curates links between chemicals and genes. Its gene-to-gene pairs are inferred by rule, often only because both genes are linked to the same chemical, so the cited papers may not show a direct effect.

LUC7L2 has its expression controlled by FGF2 [PMID 37664457].
LUC7L2 has its state changed by AQP7 [PMID 11972053, 32406909]; AQP9 [PMID 11972053, 19341753, 32406909]; AS3MT [PMID 28537708, 32406909]; CTSL [PMID 23968587, 32406909]; GSTO1 [PMID 16930657, 32406909]; OGA; PNP [PMID 12928150, 19248796, 32406909]; SLCO1B1 [PMID 16479312, 32406909].
LUC7L2 is affected by 2,3,7,8-tetrachlorodibenzodioxine [PMID 12377990, 19465110, 21354282, 34747641]; 4,4'-sulfonyldiphenol [PMID 31945527, 34186270]; Resveratrol [PMID 23557933]; Selenium [PMID 19244175]; Vitamin E [PMID 19244175]; acrolein [PMID 32845096]; aflatoxin B1 [PMID 27153756]; arsenite(3-) [PMID 32406909]; benzo[a]pyrene diol epoxide I [PMID 19150397]; bisphenol A [PMID 29275510, 32156529, 33221593, 35192832]; caffeine [PMID 35688186]; coumarin [PMID 35688186]; enzyme inhibitor [PMID 23301498]; ivermectin [PMID 32959892]; ozone [PMID 32845096]; ribonucleotide; sodium arsenite [PMID 30528433]; trichostatin A [PMID 28542535]; valproic acid [PMID 22083351, 29154799]; vorinostat [PMID 22083351].
LUC7L2 is in a complex with G3BP1.